Pathway figure: Reduction in Ventilation-Induced Diaphragmatic Mitochondrial Injury through Hypoxia-Inducible Factor 1A in a Murine Endotoxemia Model
Paper: Reduction in Ventilation-Induced Diaphragmatic Mitochondrial Injury through Hypoxia-Inducible Factor 1α in a Murine Endotoxemia Model. Li-Fu Li, et al. Int J Mol Sci. 2022 Feb;23(3):1083. PMC8835058, F7
Possible Homo sapiens genes, matched automatically to the figure's text: EGLN1, TFAM, HIF1A, EPAS1, HIF3A, ARNT, ARNT2, BMAL1, CRMP1, UTRN, DENR, DNM1L, DAPK2, MFN2, PPARGC1A, IRF6, DYNLL1, MAP1LC3A, GTF2H1, SQSTM1, KHDRBS1, NUP62, DCTN4

Caption: Schematic figure illustrating the signaling pathway activation with mechanical ventilation and endotoxemia. Endotoxin-induced augmentation of mechanical stretch-mediated oxidative stress, mitochondrial dynamics and biogenesis, and autophagy, and diaphragm damage were alleviated with HIF-1α homozygous knockout. Drp1 = dynamin-related protein 1; ETC = electron transport chain; HIF = hypoxia-inducible factor; LC3-II = light chain 3-II; LPS = lipopolysaccharide; Mfn2 = mitofusion 2; Mt = mitochondria; PGC-1α = peroxisome proliferator activated receptor-γ coactivator-1α; PHD2 = prolyl hydroxylase domain 2; ROS = reactive oxygen species; Tfam = mitochondrial transcription factor A; VIDD = ventilator-induced diaphragm dysfunction.
